OptFlux repository model iIN800: Fructose and mannose metabolism
Organism: Saccharomyces cerevisiae S288C
7 reactions and 6 genes.

reaction | equation | compartment | EC | gene rule | PMID
1-phosphofructokinase (fructose 1-phosphate kinase) | D-fructose 1-phosphate_C6H13O9P + ATP_C10H16N5O13P3 => ADP_C10H15N5O10P2 + beta-D-fructofuranose 1,6-bisphosphate_C6H14O12P2 | cytosol | 2.7.1.56 | - | -
Phosphomannomutase | D-mannose 6-phosphate_C6H13O9P <=> D-mannose 1-phosphate_C6H13O9P | cytosol | 5.4.2.8 | SEC53 [YFL045C] | -
Mannose-1-phosphate guanyltransferase | GTP_C10H16N5O14P3 + D-mannose 1-phosphate_C6H13O9P => GDP-mannose_C16H25N5O16P2 + diphosphate_H4O7P2 | cytosol | 2.7.7.13 | PSA1 [YDL055C] | -
Mannose-6-phosphate isomerase | D-mannose 6-phosphate_C6H13O9P <=> beta-D-fructofuranose 6-phosphate_C6H13O9P | cytosol | 5.3.1.8 | PMI40 [YER003C] | -
6-phosphofructo-2-kinase 2 | beta-D-fructofuranose 6-phosphate_C6H13O9P + ATP_C10H16N5O13P3 => ADP_C10H15N5O10P2 + D-fructose 2,6-bisphosphate_C6H14O12P2 | cytosol | 2.7.1.105 | PFK27 [YOL136C] | -
Fructose-2,6-bisphosphatase | D-fructose 2,6-bisphosphate_C6H14O12P2 => beta-D-fructofuranose 6-phosphate_C6H13O9P + phosphate_H3O4P | cytosol | 3.1.3.46 | FBP26 [YJL155C] | -
6-phosphofructo-2-kinase 1 | beta-D-fructofuranose 6-phosphate_C6H13O9P + ATP_C10H16N5O13P3 => ADP_C10H15N5O10P2 + D-fructose 2,6-bisphosphate_C6H14O12P2 | cytosol | 2.7.1.105 | PFK26 [YIL107C] | -